MLK3 Phophorylates AMPK Independently of LKB1
MLK3 Phophorylates AMPK Independently of LKB1. Lingyu Luo, et al. PLoS One. 2015;10(4):e0123927. PMC4395454, F1

In response to extracelluar stimuli, MLK3 is dimerized and activated by Cdc42/Rac [, ]. Once activated, MLK3 will activate multipe MAP2Ks, which in turn activate the downstream MAPKs by phosphorylation, such as ERK1/2, JNK, or p38 MAPK. The activated MAPKs will further participate in regulating various cellular processes via transcription factors.

Automatic matches of the figure's words to Homo sapiens gene names (unchecked): CDC42, MAP7, MAP2K4, MAP2K3, MAP6, MAP2, MAP2K1
